Signaling pathway showing the modulatory effects of P
Immunomodulatory Effects of Phallus indusiatus Extract on Cytokine Responses in PBMCs: Implications for Feline Infectious Peritonitis. Chularat Hlaoperm, et al. Int J Mol Sci. 2026 Feb;27(3). PMC12898788, F9

Signaling pathway showing the modulatory effects of P. indusiatus (P.I) extract and dexamethasone (DEX) on inflammatory activation illustrates the upstream receptor-mediated inflammatory pathways activated by LPS or RNA viruses and highlights how P. indusiatus extract and dexamethasone (DEX) differentially modulate these signaling cascades

Candidate Homo sapiens genes, from OCR of the figure and alias matching: MYD88, TRAF6, MAVS, STAT3, TRAF2, TRAF5
